ADF1 (SGD:S000028518)
GO-CAM causal activity model. Organism: Saccharomyces cerevisiae S288C.

Annotated activities:
- ADF1 has RNA polymerase II transcription regulatory region sequence-specific DNA binding [direct assay: PMID 20195295]
- ADF1 acts in pheromone response MAPK cascade [mutant phenotype: PMID 20195295]
- ADF1 acts in negative regulation of transcription by RNA polymerase II [mutant phenotype: PMID 20195295]
Other statements:
- ADF1 (located in nucleus) [direct assay: PMID 20195295]